Chang2011_MetabolicNetworkReconstruction_ChlamydomonasReinhardtii (BioModels MODEL1106200000): Fatty acid metabolism
Organism: Chlamydomonas reinhardtii
46 reactions and 20 genes.

reaction | equation | compartment | EC | gene rule | PMID
AACP1819ZS: long-chain-fatty-acid-[acyl-carrier-protein] ligase (18:1(9Z)) | acyl carrier protein + ATP + octadecenoate (18:1(9Z)) => AMP + H+ + cis-octadec-9-enoyl-[acyl-carrier protein] ((9Z)-n-C18:1) + Diphosphate | chloroplast | - | CRv4_Au5.s13.g4608.t1 and CRv4_Au5.s6.g13391.t1 | -
AACPS1: long-chain-fatty-acid-[acyl-carrier-protein] ligase (14:0) | acyl carrier protein + ATP + tetradecanoate (n-C14:0) => AMP + H+ + Myristoyl-ACP (n-C14:0ACP) + Diphosphate | chloroplast | 6.2.1.20 | CRv4_Au5.s13.g4608.t1 and CRv4_Au5.s6.g13391.t1 | -
AACPS3: long-chain-fatty-acid-[acyl-carrier-protein] ligase (16:0) | acyl carrier protein + ATP + Hexadecanoate (n-C16:0) => AMP + H+ + Palmitoyl-ACP (n-C16:0ACP) + Diphosphate | chloroplast | 6.2.1.20 | CRv4_Au5.s13.g4608.t1 and CRv4_Au5.s6.g13391.t1 | -
AACPS4: long-chain-fatty-acid-[acyl-carrier-protein] ligase (16:1(9Z)) | acyl carrier protein + ATP + Hexadecenoate (16:1(9Z)) => AMP + H+ + cis-hexadec-9-enoyl-[acyl-carrier protein] ((9Z)-n-C16:1) + Diphosphate | chloroplast | - | CRv4_Au5.s13.g4608.t1 and CRv4_Au5.s6.g13391.t1 | -
AACPS5: long-chain-fatty-acid-[acyl-carrier-protein] ligase (18:1(11Z)) | acyl carrier protein + ATP + octadecenoate (18:1(11Z)) => AMP + H+ + cis-octadec-11-enoyl-[acyl-carrier protein] ((11Z)-n-C18:1) + Diphosphate | chloroplast | - | CRv4_Au5.s13.g4608.t1 and CRv4_Au5.s6.g13391.t1 | -
AACPS6: long-chain-fatty-acid-[acyl-carrier-protein] ligase (18:0) | acyl carrier protein + ATP + octadecanoate (n-C18:0) => AMP + H+ + Octadecanoyl-ACP (n-C18:0ACP) + Diphosphate | chloroplast | 6.2.1.20 | CRv4_Au5.s13.g4608.t1 and CRv4_Au5.s6.g13391.t1 | -
ACOA160OR: Palmitoyl-CoA:oxygen 2-oxidoreductase | Flavin adenine dinucleotide oxidized + Palmitoyl-CoA (n-C16:0CoA) => Flavin adenine dinucleotide reduced + trans-Hexadec-2-enoyl-CoA | glyoxysome | 1.3.3.6, 1.3.8.7, 1.3.8.8 | CRv4_Au5.s12.g3635.t1 or CRv4_Au5.s16.g6799.t1 or CRv4_Au5.s16.g6833.t1 or CRv4_Au5.s16.g6953.t1 or CRv4_Au5.s17.g7462.t1 | -
ECOAH7: (S)-3-Hydroxyhexadecanoyl-CoA hydro-lyase | H2O + trans-Hexadec-2-enoyl-CoA <=> (S)-3-Hydroxyhexadecanoyl-CoA | glyoxysome | 4.2.1.17, 4.2.1.74 | CRv4_Au5.s6.g13557.t1 | -
HACD7: (S)-3-Hydroxyhexadecanoyl-CoA:NAD oxidoreductase | (S)-3-Hydroxyhexadecanoyl-CoA + Nicotinamide adenine dinucleotide <=> 3-Oxohexadecanoyl-CoA + H+ + Nicotinamide adenine dinucleotide - reduced | glyoxysome | 1.1.1.211, 1.1.1.35 | CRv4_Au5.s16.g6952.t1 or CRv4_Au5.s17.g7577.t1 or CRv4_Au5.s6.g13556.t1 or CRv4_Au5.s6.g13557.t1 | -
ACACT7: myristoyl-CoA:acetylCoA C-myristoyltransferase | 3-Oxohexadecanoyl-CoA + Coenzyme A <=> Acetyl-CoA + Tetradecanoyl-CoA (n-C14:0CoA) | glyoxysome | - | CRv4_Au5.s17.g7516.t1 | -
ACACT1: Acetyl-CoA:acetyl-CoA C-acetyltransferase | Acetoacetyl-CoA + Coenzyme A <=> 2 Acetyl-CoA | glyoxysome | - | CRv4_Au5.s2.g9723.t1 | -
ACACT2: butanoyl-CoA:acetyl-CoA C-butanoyltransferase | 3-Oxohexanoyl-CoA + Coenzyme A <=> Acetyl-CoA + Butanoyl-CoA | glyoxysome | 2.3.1.16, 2.3.1.9 | CRv4_Au5.s17.g7516.t1 or CRv4_Au5.s2.g9723.t1 | -
ACACT3: Hexanoyl-CoA:acetyl-CoA C-acyltransferase | 3-Oxooctanoyl-CoA + Coenzyme A <=> Acetyl-CoA + Hexanoyl-CoA (n-C6:0CoA) | glyoxysome | 2.3.1.9 | CRv4_Au5.s17.g7516.t1 | -
ACACT4: Octanoyl-CoA:acetyl-CoA C-acyltransferase | 3-Oxodecanoyl-CoA + Coenzyme A <=> Acetyl-CoA + Octanoyl-CoA (n-C8:0CoA) | glyoxysome | - | CRv4_Au5.s17.g7516.t1 | -
ACACT5: Decanoyl-CoA:acetyl-CoA C-acyltransferase | 3-Oxododecanoyl-CoA + Coenzyme A <=> Acetyl-CoA + Decanoyl-CoA (n-C10:0CoA) | glyoxysome | - | CRv4_Au5.s17.g7516.t1 | -
ACACT6: Lauroyl-CoA:acetyl-CoA C-acyltransferase | 3-Oxotetradecanoyl-CoA + Coenzyme A <=> Acetyl-CoA + Dodecanoyl-CoA (n-C12:0CoA) | glyoxysome | - | CRv4_Au5.s17.g7516.t1 | -
ACOA120OR: Lauroyl-CoA:(acceptor) 2,3-oxidoreductase | Dodecanoyl-CoA (n-C12:0CoA) + Flavin adenine dinucleotide oxidized => trans-Dodec-2-enoyl-CoA + Flavin adenine dinucleotide reduced | glyoxysome | 1.3.3.6, 1.3.8.7, 1.3.8.8 | CRv4_Au5.s12.g3635.t1 or CRv4_Au5.s16.g6799.t1 or CRv4_Au5.s16.g6833.t1 or CRv4_Au5.s16.g6953.t1 or CRv4_Au5.s17.g7462.t1 | -
ECOAH5: (S)-3-Hydroxydodecanoyl-CoA hydro-lyase | trans-Dodec-2-enoyl-CoA + H2O <=> (S)-3-Hydroxydodecanoyl-CoA | glyoxysome | 4.2.1.17, 4.2.1.74 | CRv4_Au5.s6.g13557.t1 | -
HACD5: (S)-3-hydroxydodecanoyl-CoA:NAD oxidoreductase | (S)-3-Hydroxydodecanoyl-CoA + Nicotinamide adenine dinucleotide <=> 3-Oxododecanoyl-CoA + H+ + Nicotinamide adenine dinucleotide - reduced | glyoxysome | 1.1.1.211, 1.1.1.35 | CRv4_Au5.s16.g6952.t1 or CRv4_Au5.s17.g7577.t1 or CRv4_Au5.s6.g13556.t1 or CRv4_Au5.s6.g13557.t1 | -
ACOA100OR: Decanoyl-CoA:(acceptor) 2,3-oxidoreductase | Decanoyl-CoA (n-C10:0CoA) + Flavin adenine dinucleotide oxidized => trans-Dec-2-enoyl-CoA + Flavin adenine dinucleotide reduced | glyoxysome | 1.3.99.3 | CRv4_Au5.s12.g3635.t1 or CRv4_Au5.s16.g6799.t1 or CRv4_Au5.s16.g6833.t1 or CRv4_Au5.s16.g6953.t1 or CRv4_Au5.s17.g7462.t1 | -
ECOAH4: (S)-Hydroxydecanoyl-CoA hydro-lyase | trans-Dec-2-enoyl-CoA + H2O <=> (S)-3-Hydroxydecanoyl-CoA | glyoxysome | 4.2.1.17, 4.2.1.74 | CRv4_Au5.s6.g13557.t1 | -
HACD4: (S)-hydroxydecanoyl-CoA:NAD oxidoreductase | (S)-3-Hydroxydecanoyl-CoA + Nicotinamide adenine dinucleotide <=> 3-Oxodecanoyl-CoA + H+ + Nicotinamide adenine dinucleotide - reduced | glyoxysome | 1.1.1.211, 1.1.1.35 | CRv4_Au5.s16.g6952.t1 or CRv4_Au5.s17.g7577.t1 or CRv4_Au5.s6.g13556.t1 or CRv4_Au5.s6.g13557.t1 | -
ACOA80OR: Octanoyl-CoA:oxygen 2-oxidoreductase | Flavin adenine dinucleotide oxidized + Octanoyl-CoA (n-C8:0CoA) => Flavin adenine dinucleotide reduced + trans-Oct-2-enoyl-CoA | glyoxysome | 1.3.3.6, 1.3.8.7, 1.3.8.8 | CRv4_Au5.s12.g3635.t1 or CRv4_Au5.s16.g6799.t1 or CRv4_Au5.s16.g6833.t1 or CRv4_Au5.s16.g6953.t1 or CRv4_Au5.s17.g7462.t1 | -
ECOAH3: (S)-Hydroxyoctanoyl-CoA hydro-lyase | H2O + trans-Oct-2-enoyl-CoA <=> (S)-3-Hydroxyoctanoyl-CoA | glyoxysome | 4.2.1.17, 4.2.1.74 | CRv4_Au5.s6.g13557.t1 | -
HACD3: (S)-hydroxyoctanoyl-CoA:NAD oxidoreductase | (S)-3-Hydroxyoctanoyl-CoA + Nicotinamide adenine dinucleotide <=> 3-Oxooctanoyl-CoA + H+ + Nicotinamide adenine dinucleotide - reduced | glyoxysome | 1.1.1.211, 1.1.1.35 | CRv4_Au5.s16.g6952.t1 or CRv4_Au5.s17.g7577.t1 or CRv4_Au5.s6.g13556.t1 or CRv4_Au5.s6.g13557.t1 | -
ACOA60OR: Hexanoyl-CoA:(acceptor) 2,3-oxidoreductase | Flavin adenine dinucleotide oxidized + Hexanoyl-CoA (n-C6:0CoA) => Flavin adenine dinucleotide reduced + trans-Hex-2-enoyl-CoA | glyoxysome | 1.3.99.3 | CRv4_Au5.s12.g3635.t1 or CRv4_Au5.s16.g6799.t1 or CRv4_Au5.s16.g6833.t1 or CRv4_Au5.s16.g6953.t1 or CRv4_Au5.s17.g7462.t1 or CRv4_Au5.s6.g13324.t1 | -
ECOAH2: (S)-Hydroxyhexanoyl-CoA hydro-lyase | H2O + trans-Hex-2-enoyl-CoA <=> (S)-3-Hydroxyhexanoyl-CoA | glyoxysome | 4.2.1.17, 4.2.1.74 | CRv4_Au5.s6.g13557.t1 | -
HACD2: (S)-hydroxyhexanoyl-CoA:NAD oxidoreductase | (S)-3-Hydroxyhexanoyl-CoA + Nicotinamide adenine dinucleotide <=> 3-Oxohexanoyl-CoA + H+ + Nicotinamide adenine dinucleotide - reduced | glyoxysome | 1.1.1.211, 1.1.1.35 | CRv4_Au5.s16.g6952.t1 or CRv4_Au5.s17.g7577.t1 or CRv4_Au5.s6.g13556.t1 or CRv4_Au5.s6.g13557.t1 | -
ACOA40OR: Butanoyl-CoA:oxygen 2-oxidoreductase | Butanoyl-CoA + Flavin adenine dinucleotide oxidized => Crotonoyl-CoA + Flavin adenine dinucleotide reduced | glyoxysome | 1.3.3.6, 1.3.8.1, 1.3.8.7 | CRv4_Au5.s12.g3635.t1 or CRv4_Au5.s16.g6799.t1 or CRv4_Au5.s16.g6833.t1 or CRv4_Au5.s16.g6953.t1 or CRv4_Au5.s17.g7462.t1 or CRv4_Au5.s6.g13324.t1 | -
ECOAH1: (S)-3-Hydroxybutanoyl-CoA hydro-lyase | Crotonoyl-CoA + H2O <=> (S)-3-Hydroxybutanoyl-CoA | glyoxysome | 4.2.1.150, 4.2.1.17, 4.2.1.55 | CRv4_Au5.s6.g13557.t1 | -
HACD1: (S)-3-Hydroxybutanoyl-CoA:NAD oxidoreductase | (S)-3-Hydroxybutanoyl-CoA + Nicotinamide adenine dinucleotide <=> Acetoacetyl-CoA + H+ + Nicotinamide adenine dinucleotide - reduced | glyoxysome | 1.1.1.35 | CRv4_Au5.s16.g6952.t1 or CRv4_Au5.s17.g7577.t1 or CRv4_Au5.s6.g13556.t1 or CRv4_Au5.s6.g13557.t1 | -
ACOA140OR: Tetradecanoyl-CoA:(acceptor) 2,3-oxidoreductase | Flavin adenine dinucleotide oxidized + Tetradecanoyl-CoA (n-C14:0CoA) => Flavin adenine dinucleotide reduced + trans-Tetradec-2-enoyl-CoA | glyoxysome | 1.3.3.6, 1.3.8.7, 1.3.8.8 | CRv4_Au5.s12.g3635.t1 or CRv4_Au5.s16.g6799.t1 or CRv4_Au5.s16.g6833.t1 or CRv4_Au5.s16.g6953.t1 or CRv4_Au5.s17.g7462.t1 | -
ECOAH6: (S)-3-Hydroxytetradecanoyl-CoA hydro-lyase | H2O + trans-Tetradec-2-enoyl-CoA <=> (S)-3-Hydroxytetradecanoyl-CoA | glyoxysome | 4.2.1.17, 4.2.1.74 | CRv4_Au5.s6.g13557.t1 | -
HACD6: (S)-3-Hydroxytetradecanoyl-CoA:NAD oxidoreductase | (S)-3-Hydroxytetradecanoyl-CoA + Nicotinamide adenine dinucleotide <=> 3-Oxotetradecanoyl-CoA + H+ + Nicotinamide adenine dinucleotide - reduced | glyoxysome | 1.1.1.211, 1.1.1.35 | CRv4_Au5.s16.g6952.t1 or CRv4_Au5.s17.g7577.t1 or CRv4_Au5.s6.g13556.t1 or CRv4_Au5.s6.g13557.t1 | -
CACOAL: Coniferonic acid:CoA ligase (AMP-forming) | ATP + coniferonic acid (18:4(5Z,9Z,12Z,15Z)) + Coenzyme A => AMP + coniferonyl-coa + H+ + Diphosphate | cytosol | - | CRv4_Au5.s12.g3222.t1 or CRv4_Au5.s13.g4399.t1 or CRv4_Au5.s3.g10787.t1 | -
FACOAL160: Palmitate:CoA ligase (AMP-forming) | ATP + Coenzyme A + Hexadecanoate (n-C16:0) => AMP + Palmitoyl-CoA (n-C16:0CoA) + Diphosphate | cytosol | 6.2.1.3 | CRv4_Au5.s12.g3222.t1 or CRv4_Au5.s13.g4399.t1 or CRv4_Au5.s3.g10787.t1 | -
LNLCCOAL: Linoleic acid:CoA ligase (AMP-forming) | ATP + Coenzyme A + linoleic acid (all cis C18:2) n-6 => AMP + linoleic coenzyme A + Diphosphate | cytosol | - | CRv4_Au5.s12.g3222.t1 or CRv4_Au5.s13.g4399.t1 or CRv4_Au5.s3.g10787.t1 | -
LNLNCACOAL: alpha-Linolenic acid:CoA ligase (AMP-forming) | ATP + Coenzyme A + alpha-Linolenic acid, C18:3, n-3 => AMP + alpha-Linolenoyl-CoA + Diphosphate | cytosol | - | CRv4_Au5.s12.g3222.t1 or CRv4_Au5.s13.g4399.t1 or CRv4_Au5.s3.g10787.t1 | -
LNLNCGCOAL: gamma-Linolenic acid:CoA ligase (AMP-forming) | ATP + Coenzyme A + gamma-linolenic acid => AMP + gamma-linolenoyl-CoA + Diphosphate | cytosol | - | CRv4_Au5.s12.g3222.t1 or CRv4_Au5.s13.g4399.t1 or CRv4_Au5.s3.g10787.t1 | -
PACOAL: Pinolenic acid:CoA ligase (AMP-forming) | ATP + Coenzyme A + pinolenic acid (18:3(5Z,9Z,12Z)) => AMP + pinolenyl-coa + Diphosphate | cytosol | - | CRv4_Au5.s12.g3222.t1 or CRv4_Au5.s13.g4399.t1 or CRv4_Au5.s3.g10787.t1 | -
CYTP450Rh: cytochrome P-450 reductase, chloroplast | Oxidized flavoprotein (cytochrome P-450) + H+ + Nicotinamide adenine dinucleotide phosphate - reduced <=> Reduced flavoprotein (cytochrome P-450) + Nicotinamide adenine dinucleotide phosphate | chloroplast | 1.6.2.4 | CRv4_Au5.s1.g1752.t1 | -
FAH120: fatty acid omega-hydroxylase (12:0) | Reduced flavoprotein (cytochrome P-450) + Dodecanoate (n-C12:0) + O2 => Oxidized flavoprotein (cytochrome P-450) + H2O + omega hydroxy dodecanoate (n-C12:0) | chloroplast | - | CRv4_Au5.s3.g10234.t1 and CRv4_Au5.s3.g11329.t1 | -
FAH140: fatty acid omega-hydroxylase (14:0) | Reduced flavoprotein (cytochrome P-450) + O2 + tetradecanoate (n-C14:0) => Oxidized flavoprotein (cytochrome P-450) + H2O + omega hydroxy tetradecanoate (n-C14:0) | chloroplast | - | CRv4_Au5.s3.g10234.t1 and CRv4_Au5.s3.g11329.t1 | -
FAH160: fatty acid omega-hydroxylase (16:0) | Reduced flavoprotein (cytochrome P-450) + Hexadecanoate (n-C16:0) + O2 => Oxidized flavoprotein (cytochrome P-450) + H2O + omega hydroxy hexadecanoate (n-C16:0) | chloroplast | - | CRv4_Au5.s3.g10234.t1 and CRv4_Au5.s3.g11329.t1 | -
FAH1819Z: fatty acid omega-hydroxylase (18:1(9Z)) | Reduced flavoprotein (cytochrome P-450) + O2 + octadecenoate (18:1(9Z)) => Oxidized flavoprotein (cytochrome P-450) + H2O + omega hydroxy octadecenoate (18:1(9Z)) | chloroplast | - | CRv4_Au5.s3.g10234.t1 and CRv4_Au5.s3.g11329.t1 | -
FAH1829Z12Z: fatty acid omega-hydroxylase (18:2(9Z,12Z)) | Reduced flavoprotein (cytochrome P-450) + linoleic acid (all cis C18:2) n-6 + O2 => Oxidized flavoprotein (cytochrome P-450) + H2O + omega hydroxy linoleate (18:2(9Z,12Z)) | chloroplast | - | CRv4_Au5.s3.g10234.t1 and CRv4_Au5.s3.g11329.t1 | -

Genes: CRv4_Au5.s13.g4608.t1, CRv4_Au5.s6.g13391.t1, CRv4_Au5.s2.g9723.t1, CRv4_Au5.s17.g7516.t1, CRv4_Au5.s12.g3635.t1, CRv4_Au5.s16.g6799.t1, CRv4_Au5.s16.g6833.t1, CRv4_Au5.s16.g6953.t1, CRv4_Au5.s17.g7462.t1, CRv4_Au5.s6.g13324.t1, CRv4_Au5.s12.g3222.t1, CRv4_Au5.s13.g4399.t1, CRv4_Au5.s3.g10787.t1, CRv4_Au5.s1.g1752.t1, CRv4_Au5.s6.g13557.t1, CRv4_Au5.s3.g10234.t1, CRv4_Au5.s3.g11329.t1, CRv4_Au5.s16.g6952.t1, CRv4_Au5.s17.g7577.t1, CRv4_Au5.s6.g13556.t1